Left side:
- octadecanal: CHEBI:17034; formula C18H36O, charge 0; SMILES CCCCCCCCCCCCCCCCCC=O
- reduced [NADPH--hemoprotein reductase]: GENERIC:11964; reactive part FMNH2 (CHEBI:57618)
- O2 [dioxygen]: CHEBI:15379; formula O2, charge 0; SMILES O=O
Right side:
- heptadecane: CHEBI:16148; formula C17H36, charge 0; SMILES CCCCCCCCCCCCCCCCC
- oxidized [NADPH--hemoprotein reductase]: GENERIC:11965; reactive part FMN (CHEBI:58210)
- CO2 [carbon dioxide]: CHEBI:16526; formula CO2, charge 0; SMILES O=C=O
- H2O [water]: CHEBI:15377; formula H2O, charge 0; SMILES O
- H(+) [hydron]: CHEBI:15378; formula H, charge 1; SMILES [H+]
Reaction SMILES (left to right): CCCCCCCCCCCCCCCCCC=O.CC1=C(C)C=C2C(=C1)NC1=C(NC(=O)NC1=O)N2C[C@H](O)[C@H](O)[C@H](O)COP(=O)([O-])[O-].O=O>>CCCCCCCCCCCCCCCCC.CC1=C(C)C=C2C(=C1)/N=C1/C(=O)[N-]C(=O)N=C1N2C[C@H](O)[C@H](O)[C@H](O)COP(=O)([O-])[O-].O=C=O.[H]O[H].[H+]
Status: approved, chemically balanced.

Enzymes curated in Swiss-Prot (2 proteins, 2 organisms):
- Musca domestica (House fly): CYP4G2, Cytochrome P450 4g1-like (A8DY23; experimental; PMID:22927409)
- Drosophila melanogaster (Fruit fly): Cyp4g1, Cytochrome P450 4g1 (Q9V3S0; by similarity)

Literature: PMID:22927409

These participants make up RHEA:83559: octadecanal + reduced [NADPH--hemoprotein reductase] + O2 = heptadecane + oxidized [NADPH--hemoprotein reductase] + CO2 + H2O + H(+)
Gene Ontology function: GO:0160238 long-chain fatty aldehyde oxidative decarbonylase activity
Cross-references: MetaCyc RXN-15324
Specific form of: a long-chain fatty aldehyde + reduced [NADPH--hemoprotein reductase] + O2 = a long-chain alkane + oxidized [NADPH--hemoprotein reductase] + CO2 + H2O + H(+) (RHEA:83563)
